Organism: Macaca fascicularis (Crab-eating macaque) (Cynomolgus monkey)

Sub-pathway: glutathione from L-cysteine and L-glutamate
Step 2 of 2: Glutathione synthetase, gene GSS, UniProt Q8HXX5, EC 6.3.2.3
  gamma-L-glutamyl-L-cysteine + glycine + ATP => glutathione + ADP + phosphate + H(+) [RHEA:13557]
  Cofactors: Mg(2+)
  Function: Catalyzes the production of glutathione from gamma-glutamylcysteine and glycine in an ATP-dependent manner. Glutathione (gamma-glutamylcysteinylglycine, GSH) is the most abundant intracellular thiol in living aerobic cells and is required for numerous processes including the protection of cells against oxidative damage, amino acid transport, the detoxification of foreign compounds, the maintenance of protein sulfhydryl groups in a reduced state and acts as a cofactor for a number of enzymes.
  Evidence for the pathway: by similarity

Pathway: glutathione biosynthesis (sulfur metabolism) in Macaca fascicularis (Crab-eating macaque) (Cynomolgus monkey).
